Pentose phosphate pathway in Mycobacterium tuberculosis (strain CDC 1551 / Oshkosh)

Class: Carbohydrate degradation

Member: Transketolase, gene tkt (MT1496), UniProt P9WG24, EC 2.2.1.1
  D-sedoheptulose 7-phosphate + D-glyceraldehyde 3-phosphate = aldehydo-D-ribose 5-phosphate + D-xylulose 5-phosphate [RHEA:10508]
  Cofactors: Mg(2+), Ca(2+), Mn(2+), Co(2+), thiamine diphosphate
  Function: Catalyzes the reversible transfer of a two-carbon ketol group from sedoheptulose-7-phosphate to glyceraldehyde-3-phosphate, producing xylulose-5-phosphate and ribose-5-phosphate (By similarity). Catalyzes the transfer of a two-carbon ketol group from a ketose donor to an aldose acceptor, via a covalent intermediate with the cofactor thiamine pyrophosphate (By similarity).
  Evidence for the pathway: curator inference

Sub-pathway: D-ribose 5-phosphate from D-ribulose 5-phosphate (non-oxidative stage)
Step 1 of 1: Ribose-5-phosphate isomerase B, gene rpiB (MT2540), UniProt P9WKD6, EC 5.3.1.6
  aldehydo-D-ribose 5-phosphate = D-ribulose 5-phosphate [RHEA:14657]
  Function: Catalyzes the interconversion of ribulose-5-P and ribose-5-P.
  Evidence for the pathway: by similarity

Sub-pathway: D-glyceraldehyde 3-phosphate and beta-D-fructose 6-phosphate from D-ribose 5-phosphate and D-xylulose 5-phosphate (non-oxidative stage)
Step 2 of 3: Transaldolase, gene tal (MT1495), UniProt P9WG32, EC 2.2.1.2
  D-sedoheptulose 7-phosphate + D-glyceraldehyde 3-phosphate = D-erythrose 4-phosphate + beta-D-fructose 6-phosphate [RHEA:17053]
  Location: Cytoplasm
  Function: Transaldolase involved in the non-oxidative phase in the pentose phosphate pathway. Catalyzes the reversible conversion of sedoheptulose-7-phosphate and D-glyceraldehyde 3-phosphate into erythrose-4-phosphate and beta-D-fructose 6-phosphate. Transaldolase is important for the balance of metabolites in the pentose-phosphate pathway.
  Evidence for the pathway: by sequence model

Sub-pathway: D-ribulose 5-phosphate from D-glucose 6-phosphate (oxidative stage)
Step 1 of 3: Glucose-6-phosphate 1-dehydrogenase 1, gene zwf1 (MT1153), UniProt P9WN70, EC 1.1.1.49
  D-glucose 6-phosphate + NADP(+) = 6-phospho-D-glucono-1,5-lactone + NADPH + H(+) [RHEA:15841]
  Function: Catalyzes the oxidation of glucose 6-phosphate to 6-phosphogluconolactone.
  Evidence for the pathway: by sequence model
Step 1 of 3: Glucose-6-phosphate 1-dehydrogenase 2, gene zwf2 (MT1494), UniProt P9WN72, EC 1.1.1.49
  D-glucose 6-phosphate + NADP(+) = 6-phospho-D-glucono-1,5-lactone + NADPH + H(+) [RHEA:15841]
  Function: Catalyzes the oxidation of glucose 6-phosphate to 6-phosphogluconolactone.
  Evidence for the pathway: by sequence model
Step 2 of 3: 6-phosphogluconolactonase, gene pgl (MT1492), UniProt P9WQP4, EC 3.1.1.31
  6-phospho-D-glucono-1,5-lactone + H2O = 6-phospho-D-gluconate + H(+) [RHEA:12556]
  Function: Hydrolysis of 6-phosphogluconolactone to 6-phosphogluconate.
